MNXR153572: beta-fructofuranosidase

Reaction: keto-D-fructose (MNXM1363863) + D-glucose 6-phosphate (MNXM1364111) = sucrose 6(F)-phosphate (MNXM725918) + H2O (WATER)
Mass and charge balanced.
Compounds:
- keto-D-fructose (MNXM1363863; chebi:48095), C6H12O6, charge 0, SMILES O=C(CO)[C@@H](O)[C@H](O)[C@H](O)CO
- D-glucose 6-phosphate (MNXM1364111; chebi:61548), C6H11O9P, charge -2, SMILES O=P([O-])([O-])OC[C@H]1OC(O)[C@H](O)[C@@H](O)[C@@H]1O
- sucrose 6(F)-phosphate (MNXM725918; chebi:57723), C12H21O14P, charge -2, SMILES O=P([O-])([O-])OC[C@H]1O[C@@](CO)(O[C@H]2O[C@H](CO)[C@@H](O)[C@H](O)[C@H]2O)[C@@H](O)[C@@H]1O
- H2O (WATER; mnx:WATER), H2O, charge 0, SMILES [H]O[H]
EC numbers: 3.2.1.26 (beta-fructofuranosidase)

The same reaction in each source database:
- SABIO-RK 10703: H2O + Sucrose 6-phosphate = D-Glucose 6-phosphate + D-Fructose
